Pathway figure: Developmentally regulated signaling pathways in glioma invasion
Paper: Developmentally regulated signaling pathways in glioma invasion. Shwetal Mehta, et al. Cell Mol Life Sci. 2018;75(3):385-402. PMC5765207, Fig. 3
Text mining of the figure suggests these Homo sapiens genes: HGF, SMAD2, SMAD3, SMAD4, GSK3B, CTNNB1, MTOR

Caption: Molecular mechanisms regulating EMT-like programs in GSCs. Several interconnected signaling pathways have been shown to activate EMT-like processes in GBM, promoting the acquisition of a mesenchymal phenotype in GSCs. Signaling pathways whose deregulation/aberrant activity has been found to promote the expression of EMT-associated genes in GBM primarily include the Wnt/β-catenin, hepatocyte growth factor (HGF)/c-MET, and TGF-β pathways. Canonical Wnt/β-catenin pathway: in the absence of canonical Wnt signals, GSK3β readily phosphorylates cytoplasmic β-catenin, targeting it for subsequent degradation through the ubiquitin–proteasome pathway. However, when Wnt ligands bind to a Frizzled receptor, GSK3β activity is inhibited (although this inhibition can also be mediated through the PI3K/AKT pathway). Active Wnt signaling thereby allows β-catenin to accumulate in the cytoplasm, which can subsequently translocate into the nucleus and bind to LEF/TCF transcription factors, in doing so activating the expression of target EMT genes. HGF/c-MET pathway: the c-MET receptor tyrosine kinase is often aberrantly overexpressed in GBM cells, including glioma stem-like cells, and has been implicated in enhancing tumor invasiveness by modulating the expression of genes involved in EMT. Upon binding its cognate ligand, HGF, c-MET can activate the RAS/MAPK and PI3K/AKT signaling cascades, both of which have been shown to lead to increased expression of transcription factors involved in glioma cell motility and invasion. TGF-β pathway: binding of TGF-β1 or TGF-β2 to either type I/II TGF-β receptors induces phosphorylation, and thereby activation, of receptor-regulated SMAD proteins (SMAD2/3). Activated SMAD2/3 is then able to interact with the common-mediator SMAD4, forming a trimeric SMAD complex that is free to translocate into the nucleus and cooperate with transcription factors to induce the expression of EMT-related genes. Moreover, TGF-β signaling can also induce EMT through SMAD-independent pathways through activation of the MAPK and PI3K/AKT signaling cascades, but these mechanisms have not been studied extensively in the context of GBM invasion
